One subsystem of iLB1027_lipid, a genome-scale metabolic model of Phaeodactylum tricornutum CCAP 1055/1: 1 reaction.

1. Biomass equation for model testing
   0.215 Biomass: carbohydrates [cytosol] + 0.005 Biomass: DNA [cytosol] + 0.325 Biomass: membrane lipids [cytosol] + 0.023 Biomass: chlorophylls and pigments [chloroplast] + 0.343 Biomass: proteins and amino acids [cytosol] + 0.037 Biomass: RNA [cytosol] + 0.052 Biomass: Triacylglycerides [cytosol] => Biomass: total [cytosol]

Subsystem: Modeling: Biomass